pentatricopeptide repeat-containing protein PET309
KEGG ortholog K17669
Symbol: PET309

[Functional classification]
* KEGG Orthology (KO) > Brite Hierarchies > Protein families: genetic information processing > Mitochondrial biogenesis
* Mitochondrial biogenesis > Mitochondrial DNA transcription, translation, and replication factors > Mitochondrial transcription and translation factors > Other mitochondrial DNA transcription and translation factors

[Genes in model organisms]
* Saccharomyces cerevisiae (budding yeast): PET309

[Cross-references]
* GO: 0045182

[References]
* Manthey GM et al. The Saccharomyces cerevisiae Pet309 protein is embedded in the mitochondrial inner membrane. Eur J Biochem 255:156-61 (1998) PMID:9692914
